A KEGG reference pathway (all organisms)

Interactions and regulation
* L-Glutamate activates GRIA1/GRIA2, GRIN1 group (GRIN1, GRIN2A, GRIN2B, GRIN2C, GRIN2D) and GRM1/GRM5.
* GRIA1/GRIA2 acts indirectly on GRIN1 group.
* GRIN1 group is linked to CALM via Calcium cation.
* CALM is linked to CACNA1C and ITPR1/ITPR2/ITPR3 via Calcium cation.
* CALM activates PPP3C/PPP3R, ADCY1/ADCY8, CAMK2, HRAS/KRAS/NRAS and CAMK4.
* ADCY1/ADCY8 is linked to PKA and RAPGEF3 via 3',5'-Cyclic AMP.
* RAPGEF3 activates RAP1A/RAP1B.
* RAP1A/RAP1B activates BRAF/RAF1/ARAF.
* BRAF/RAF1/ARAF activates MAP2K1/MAP2K2.
* MAP2K1/MAP2K2 activates ERK.
* ERK activates RPS6KA.
* RPS6KA activates ATF4 by phosphorylation.
* PKA activates RAP1A/RAP1B and ERK.
* PKA activates GRIA1/GRIA2 and PPP1R1A by phosphorylation.
* PPP1R1A inhibits PPP1C.
* PPP1C inhibits CAMK2.
* CAMK2 activates GRM1/GRM5.
* CAMK2 activates GRIA1/GRIA2 by phosphorylation.
* CAMK2 acts indirectly on ERK.
* GRM1/GRM5 activates GNAQ.
* GNAQ activates PLCB.
* PLCB is linked to PRKCA/PRKCB/PRKCG via Diacylglycerol.
* PLCB is linked to ITPR1/ITPR2/ITPR3 via D-myo-Inositol 1,4,5-trisphosphate.
* PRKCA/PRKCB/PRKCG acts indirectly on GRIN1 group.
* PPP3C/PPP3R inhibits PPP1R1A.
* HRAS/KRAS/NRAS activates BRAF/RAF1/ARAF.
* CAMK4 activates EP300 by phosphorylation.
* EP300 binds ATF4.

Orthologs on the map
* calmodulin (CALM, K02183): human CALML6, CALML5, CALM1, CALM2, CALM3, CALML3, CALML4; budding yeast CMD1
* classical protein kinase C alpha type (PRKCA, K02677) [EC 2.7.11.13]: human PRKCA, PRKCB, PRKCG; budding yeast PKC1
* GTPase HRas (HRAS, K02833): human HRAS
* protein kinase A (PKA, K04345) [EC 2.7.11.11]: human PRKACA, PRKACB, PRKACG, PRKX; budding yeast TPK1, TPK3, TPK2
* serine/threonine-protein phosphatase 2B catalytic subunit (PPP3C, CNA, K04348) [EC 3.1.3.16]: human PPP3CA, PPP3CB, PPP3CC; budding yeast CNA1, CMP2
* Ras-related protein Rap-1A (RAP1A, K04353): human RAP1A
* B-Raf proto-oncogene serine/threonine-protein kinase (BRAF, K04365) [EC 2.7.11.1]: human BRAF
* RAF proto-oncogene serine/threonine-protein kinase (RAF1, K04366) [EC 2.7.11.1]: human RAF1
* mitogen-activated protein kinase kinase 1 (MAP2K1, MEK1, K04368) [EC 2.7.12.2]: human MAP2K1
* mitogen-activated protein kinase kinase 2 (MAP2K2, MEK2, K04369) [EC 2.7.12.2]: human MAP2K2
* mitogen-activated protein kinase 1/3 (ERK, MAPK1_3, K04371) [EC 2.7.11.24]: human MAPK1, MAPK3; budding yeast FUS3, KSS1
* ribosomal protein S6 kinase alpha-1/2/3/6 (RPS6KA, K04373) [EC 2.7.11.1]: human RPS6KA6, RPS6KA1, RPS6KA2, RPS6KA3
* cyclic AMP-dependent transcription factor ATF-4 (ATF4, CREB2, K04374): human ATF4
* E1A/CREB-binding protein (EP300, CREBBP, K04498) [EC 2.3.1.48]: human CREBBP, EP300
* calcium/calmodulin-dependent protein kinase (CaM kinase) II (CAMK2, K04515) [EC 2.7.11.17]: human CAMK2A, CAMK2B, CAMK2D, CAMK2G
* metabotropic glutamate receptor 1 (GRM1, K04603): human GRM1
* metabotropic glutamate receptor 5 (GRM5, K04604): human GRM5
* guanine nucleotide-binding protein G(q) subunit alpha (GNAQ, K04634): human GNAQ
* voltage-dependent calcium channel L type alpha-1C (CACNA1C, CAV1.2, K04850): human CACNA1C
* inositol 1,4,5-triphosphate receptor type 1 (ITPR1, K04958): human ITPR1
* inositol 1,4,5-triphosphate receptor type 2 (ITPR2, K04959): human ITPR2
* inositol 1,4,5-triphosphate receptor type 3 (ITPR3, K04960): human ITPR3
* glutamate receptor 1 (GRIA1, K05197): human GRIA1
* glutamate receptor 2 (GRIA2, K05198): human GRIA2
* glutamate receptor ionotropic, NMDA 1 (GRIN1, K05208): human GRIN1
* glutamate receptor ionotropic, NMDA 2A (GRIN2A, K05209): human GRIN2A
* glutamate receptor ionotropic, NMDA 2B (GRIN2B, K05210): human GRIN2B
* glutamate receptor ionotropic, NMDA 2C (GRIN2C, K05211): human GRIN2C
* glutamate receptor ionotropic, NMDA 2D (GRIN2D, K05212): human GRIN2D
* phosphatidylinositol phospholipase C, beta (PLCB, K05858) [EC 3.1.4.11]: human PLCB1, PLCB2, PLCB3, PLCB4
* calcium/calmodulin-dependent protein kinase IV (CAMK4, K05869) [EC 2.7.11.17]: human CAMK4
* serine/threonine-protein phosphatase 2B regulatory subunit (PPP3R, CNB, K06268): human CHP1, PPP3R1, PPP3R2, CHP2; budding yeast CNB1
* serine/threonine-protein phosphatase PP1 catalytic subunit (PPP1C, K06269) [EC 3.1.3.16]: human PPP1CA, PPP1CB, PPP1CC; budding yeast PPZ2, GLC7, PPZ1, PPQ1
* GTPase KRas (KRAS, KRAS2, K07827): human KRAS; budding yeast RAS2, RAS1
* GTPase NRas (NRAS, K07828): human NRAS
* Ras-related protein Rap-1B (RAP1B, K07836): human RAP1B; budding yeast RSR1
* Rap guanine nucleotide exchange factor 3 (RAPGEF3, EPAC1, K08014): human RAPGEF3
* adenylate cyclase 1 (ADCY1, K08041) [EC 4.6.1.1]: human ADCY1
* adenylate cyclase 8 (ADCY8, K08048) [EC 4.6.1.1]: human ADCY8
* protein phosphatase 1 regulatory subunit 1A (PPP1R1A, K08050): human PPP1R1A
* A-Raf proto-oncogene serine/threonine-protein kinase (ARAF, ARAF1, K08845) [EC 2.7.11.1]: human ARAF
* classical protein kinase C beta type (PRKCB, K19662) [EC 2.7.11.13]: human PRKCB
* classical protein kinase C gamma type (PRKCG, K19663) [EC 2.7.11.13]: human PRKCG

Compounds
* L-Glutamate (C00025)
* Calcium cation (C00076)
* Diacylglycerol (C00165)
* Magnesium cation (C00305)
* 3',5'-Cyclic AMP (C00575)
* D-myo-Inositol 1,4,5-trisphosphate (C01245)
* Sodium cation (C01330)

The pathway described above: Long-term potentiation
KEGG reference pathway map04720
Class: Organismal Systems > Nervous system

Hippocampal long-term potentiation (LTP), a long-lasting increase in synaptic efficacy, is the molecular basis for learning and memory. Tetanic stimulation of afferents in the CA1 region of the hippocampus induces glutamate release and activation of glutamate receptors in dendritic spines. A large increase in [Ca2+]i resulting from influx through NMDA receptors leads to constitutive activation of CaM kinase II (CaM KII) . Constitutively active CaM kinase II phosphorylates AMPA receptors, resulting in potentiation of the ionic conductance of AMPA receptors. Early-phase LTP (E-LTP) expression is due, in part, to this phosphorylation of the AMPA receptor. It is hypothesized that postsynaptic Ca2+ increases generated through NMDA receptors activate several signal transduction pathways including the Erk/MAP kinase and cAMP regulatory pathways. The convergence of these pathways at the level of the CREB/CRE transcriptional pathway may increase expression of a family of genes required for late-phase LTP (L-LTP).

Network elements (human)
* mGluR5-Ca2+ -apoptotic pathway (N00984)

Related pathways
* MAPK signaling pathway (map04010)
* Calcium signaling pathway (map04020)
* Glutamatergic synapse (map04724)

Cross-references
* GO: 0048169

References
* Blitzer RD et al. Postsynaptic signaling networks: cellular cogwheels underlying long-term plasticity. Biol Psychiatry 57:113-9 (2005) doi:10.1016/j.biopsych.2004.02.031
* Soderling TR and Derkach VA. Postsynaptic protein phosphorylation and LTP. Trends Neurosci 23:75-80 (2000) doi:10.1016/S0166-2236(99)01490-3
* Poser S and Storm DR. Role of Ca2+-stimulated adenylyl cyclases in LTP and memory formation. Int J Dev Neurosci 19:387-94 (2001) doi:10.1016/S0736-5748(00)00094-0
* Xia Z and Storm DR. The role of calmodulin as a signal integrator for synaptic plasticity. Nat Rev Neurosci 6:267-76 (2005) doi:10.1038/nrn1647
* Purves D and Augustine GJ (ed). Neuroscience Sunderland, Mass.:Sinauer Associates (2004)
* Lynch MA. Long-term potentiation and memory. Physiol Rev 84:87-136 (2004) doi:10.1152/physrev.00014.2003
* Kelly PT et al. Postsynaptic IP3 receptor-mediated Ca2+ release modulates synaptic transmission in hippocampal neurons. Brain Res Mol Brain Res 135:232-48 (2005) doi:10.1016/j.molbrainres.2004.12.018
* Berridge MJ. Neuronal calcium signaling. Neuron 21:13-26 (1998) PMID:9697848
* PubMed ids linked to this entry: 10652548, 11378299, 14715912, 15652868, 15803158, 15857686, 9697848
